tributyltin
Phocoenoides dalli, Comparative Toxicogenomics Database, MeSH C011559

Interactions in context:
- tributyltin results in decreased expression of and results in decreased activity of CYP1A protein (PMID 15093319)
